Pathway figure: Non‐coding RNAs in drug resistance of oral squamous cell carcinoma and therapeutic potential
Paper: The role of non‐coding RNAs in drug resistance of oral squamous cell carcinoma and therapeutic potential. Xiang Meng, et al. Cancer Commun (Lond). 2021 Oct;41(10):981-1006. PMC8504146, F5
Text mining of the figure suggests these Homo sapiens genes: CA1, ENG, LAP

Caption: The combined application of several platforms based on nano‐delivery and self‐cellular drug delivery in drug resistance. (a). Reversal of MDR in tumor cells by a GST inhibitor nanoparticle delivery system. (b). FA‐targeted/GSH‐sensitive PTX‐loaded drug delivery system. (c). Theranostic Pt(IV)‐NPs for overcoming cisplatin resistance via cancer‐specific targeting of mitochondria. (d). SiRNA is conjugated with carriers forming carrier‐siRNA conjugates; SAMiRNA is a nanoparticle formed by the self‐assembly of siRNA modified by lipids and PEG molecules. (e). Lipid mixture‐encapsulated Cas9 mRNA and sgRNA form cLNPs. (f). Adipocytes loaded with RA and pDox can arrive at the cancer nest via lipid metabolic pathways. (g). Drug‐loaded LNT cells can return to the cancer nest via the bone marrow homing pathway. Abbreviations: cLNPs: CRISPR lipid nanoparticles; FA: Folic acid; LNT cells: liquid nitrogen–treated AML cells; pDox: Doxorubicin prodrug; RA: Rumenic acid
